Text mining of the figure suggests these Homo sapiens genes: VPS29, VPS35, LRRK2

Caption: The mechanism by which LRRK2 is activated in vivo has not been elucidated. It is also not known what maximal activation of LRRK2 kinase activity is achievable. It is thought that the LRRK2 pathogenic mutations cause only a partial activation of LRRK2. Mutations in the kinase domain, such as G2019S, induce a moderate ∼2-fold activation of LRRK2, perhaps by stabilising the active confirmation of the kinase fold. Pathogenic mutations in the ROC/COR domain of LRRK2, such as R1441G/C, increase LRRK2 kinase activity ∼3–4-fold. Three recent papers [–] indicate that the ROC/COR mutations, promote recruitment of LRRK2 to the Rab29 protein that is located at the Golgi, which leads LRRK2 activation through an as yet unknown mechanism. VPS35 and Rab29 could operate in the same pathway with LRRK2 []. Our work shows that the VPS35[D620N] mutation through an unknown pathway is inducing a higher 5–6-fold activation of LRRK2 than achieved with the known pathogenic mutations. Indeed, this is supported by age-of-onset data shown in that suggest that Parkinson's patients with VPS35[D620N] develop the disease at a younger age than those with LRRK2 mutations. In future work, it would therefore be vital to define the mechanism by which VPS35[D620N] is activating LRRK2 and explain why VPS35[D620N] mutations induce a greater activation of LRRK2 than observed with the LRRK2 pathogenic mutants. We propose that by understanding this mechanism it might be possible to develop compounds that target the retromer complex that suppress activation of LRRK2.
Paper: The Parkinson's disease VPS35[D620N] mutation enhances LRRK2-mediated Rab protein phosphorylation in mouse and human. Rafeeq Mir, et al. Biochem J. 2018 Jun 15;475(11):1861-1883. PMC5989534, F10
Pathway figure: Schematic summary showing how VPS35 might regulate LRRK2 and LRRK2 protein kinase activity and hence PD
